Kluyveromyces_marxianus-GEM: Glyoxylate and dicarboxylate metabolism
Organism: Kluyveromyces marxianus
2 reactions and 3 genes.

reaction | equation | compartment | EC | gene rule | PMID
r_0134: hydrogen-peroxide:hydrogen-peroxide oxidoreductase | 2 hydrogen peroxide → 2 H2O + oxygen | cytoplasm | 1.11.1.6 | CTA1 [KLMA_60401] or CTT1 [KLMA_50419] | -
r_0135: isocitrate glyoxylate-lyase (succinate-forming) | isocitrate → glyoxylate + succinate | cytoplasm | 4.1.3.1 | ICL1 [KLMA_70179] | -

Genes: CTA1, CTT1, ICL1